MNXR194274: reaction in the MetaNetX namespace

Reaction: PMF [side 1] + glycylglycyl-L-isoleucine [side 1] = PMF [side 2] + glycylglycyl-L-isoleucine [side 2]
Mass and charge balanced. Transport between compartments.

The same reaction in each source database:
- Rhea 64436: glycylglycyl-L-isoleucine(out) + H(+)(out) = glycylglycyl-L-isoleucine(in) + H(+)(in)
